# IER2
Organism: Homo sapiens
Identifier: Q9BTL4
Protein name: Immediate early response gene 2 protein

Regulation collected from pathway and interaction resources:
- MYC (Myc proto-oncogene protein) inhibits IER2 [SPIKE; PMID 17093053]
- AR (Androgen receptor) regulates transcription of IER2 [HTRIdb; PMID 20610535]
- ELK1 (ETS domain-containing protein Elk-1) regulates transcription of IER2 [DoRothEA-reviews, ReMap, DoRothEA confidence A; PMID 19687146]
- MYC (Myc proto-oncogene protein) regulates transcription of IER2 [HTRIdb, ReMap, RegNetwork, TRED, DoRothEA confidence B; PMID 18414489]
- Transcription factors without a cited paper, each induces transcription of IER2: ETS1 [PAZAR, TFactS, DoRothEA confidence D]

Intercellular roles and location: intracellular